beta(1)-Chaconine (cpd25608) in ModelSEED biochemistry

formula C39H64NO10, charge 1, mass 705.0; SMILES C[C@H]1CC[C@@H]2[C@@H](C)[C@H]3[C@H](C[C@H]4[C@@H]5CC=C6C[C@@H](O[C@@H]7O[C@H](CO)[C@@H](O)[C@H](O)[C@H]7O[C@@H]7O[C@@H](C)[C@H](O)[C@@H](O)[C@H]7O)CC[C@]6(C)[C@H]5CC[C@]34C)[NH+]2C1; InChIKey ZLSYCIYRYZUJCZ-MTXMLOAPSA-O

Synonyms: alpha-rhamnosyl-(1->2)-beta-D-glucosyl-solanidine; beta-D-Glucopyranoside, (3beta)-solanid-5-en-3-yl 2-O-(6-deoxy-alpha-L-mannopyranosyl); beta-chaconine

MetaCyc CPD-9215

Formed in:
- UDP-L-rhamnose + beta-D-Glucopyranoside, (3beta)-solanid-5-en-3-yl <=> UDP + H+ + beta(1)-Chaconine (rxn25207)
Consumed in:
- UDP-L-rhamnose + beta(1)-Chaconine <=> UDP + H+ + alpha-Chaconine (rxn25210, EC 2.4.1.-)